Organism: Saccharomyces cerevisiae S288C
EC: 2.3.1.15; 2.3.1.42

Function:
G-3-P/dihydroxyacetone phosphate dual substrate-specific sn-1 acyltransferase.

Reactions catalysed:
Glycerone phosphate + Palmityl-CoA <=> Coenzyme A + 1-palmitoylglycerone 3-phosphate
Glycerol 3-phosphate + Long-chain fatty acyl-CoA  => Coenzyme A + LysoPA(16:0/0:0)
Glycerol 3-phosphate + Long-chain fatty acyl-CoA  => Coenzyme A + LysoPA(10:0/0:0)
Glycerol 3-phosphate + Long-chain fatty acyl-CoA  => Coenzyme A + LysoPA(12:0/0:0)
Glycerol 3-phosphate + Long-chain fatty acyl-CoA  => Coenzyme A + LysoPA(14:0/0:0)
Glycerol 3-phosphate + Long-chain fatty acyl-CoA  => Coenzyme A + LysoPA(14:1(9Z)/0:0)
Glycerol 3-phosphate + Long-chain fatty acyl-CoA  => Coenzyme A + LysoPA(15:0/0:0)
Glycerol 3-phosphate + Long-chain fatty acyl-CoA  => Coenzyme A + LysoPA(15:1(9Z)/0:0)
Glycerol 3-phosphate + Long-chain fatty acyl-CoA  => Coenzyme A + LysoPA(18:0/0:0)
Glycerol 3-phosphate + Fatty Acid => Coenzyme A + 1-Acyl-sn-glycerol 3-phosphate

Enzyme or complex: Glycerol-3-phosphate O-acyltransferase / Dihydroxyacetone phosphate acyltransferase (Glycerol-3-phosphate O-acyltransferase 2, GPT2, UniProt P36148)